Curated chemical-gene interactions, Comparative Toxicogenomics Database
Organism: Homo sapiens

Interactions in context:
- the compound inhibits the reaction [Capsaicin results in increased expression of AR protein] (PMID 19059400)
- the compound analog binds to and results in decreased activity of TRPV1 protein (PMID 12922928)
- the compound binds to and results in decreased activity of TRPV1 protein (PMID 18769453)
- the compound inhibits the reaction [Capsaicin promotes the reaction [TRPV1 protein results in increased abundance of Calcium]] (PMID 18230619)
- the compound inhibits the reaction [N-oleoyldopamine results in increased activity of TRPV1 protein] (PMID 12569099)
- the compound inhibits the reaction [[N-oleoyldopamine results in increased activity of TRPV1 protein] which results in increased uptake of Calcium] (PMID 12569099)
- the compound inhibits the reaction [Sodium affects the reaction [TRPV1 protein results in increased abundance of Calcium]] (PMID 18230619)

Effects on cell and tissue processes:
- the compound inhibits the reaction [anandamide affects cellular calcium ion homeostasis], in Endometrium, Cell Line, Tumor (PMID 29441458)
- the compound inhibits the reaction [Cannabidiol affects cellular calcium ion homeostasis], in Endometrium, Cell Line, Tumor (PMID 29441458)
- the compound inhibits the reaction [Capsaicin affects cellular calcium ion homeostasis], in Endometrium, Cell Line, Tumor (PMID 29441458)
- the compound inhibits the reaction [anandamide results in decreased cellular metabolic process], in Endometrium, Cell Line, Tumor (PMID 29441458)
- the compound inhibits the reaction [Cannabidiol results in decreased cellular metabolic process], in Endometrium, Cell Line, Tumor (PMID 29441458)
- the compound inhibits the reaction [anandamide results in increased cysteine-type endopeptidase activity], in Endometrium, Cell Line, Tumor (PMID 29441458)
- the compound inhibits the reaction [Cannabidiol results in increased cysteine-type endopeptidase activity], in Endometrium, Cell Line, Tumor (PMID 29441458)
- the compound inhibits the reaction [Capsaicin results in increased metabolic process], in Monocytes, Cell Line (PMID 30244119)
- the compound inhibits the reaction [Capsaicin results in increased metabolic process], in Monocytes, Cells, Cultured (PMID 30244119)
- the compound inhibits the reaction [Capsaicin results in increased metabolic process], in Blood, Leukocytes, Mononuclear, Cells, Cultured (PMID 30244119)
- the compound inhibits the reaction [[anandamide affects reactive oxygen species metabolic process] which results in increased abundance of Reactive Oxygen Species], in Endometrium, Cell Line, Tumor (PMID 29441458)
- the compound inhibits the reaction [anandamide affects regulation of mitochondrial membrane potential], in Endometrium, Cell Line, Tumor (PMID 29441458)
- the compound inhibits the reaction [Cannabidiol affects regulation of mitochondrial membrane potential], in Endometrium, Cell Line, Tumor (PMID 29441458)

Compound: iodoresiniferatoxin (MeSH C468130)
